# ACYL_LIPID_METABOLISM_FAMILY_LIPID_TRANSFER_PROTEIN_TYPE_5

Organism: Arabidopsis thaliana
Source: PlantGSEA

Acyl Lipid Metabolism Family ,Lipid Transfer Protein type 5

Genes (28):
- AT1G73550 (Bifunctional inhibitor/lipid-transfer protein/seed storage 2S albumin superfamily protein)
- AT1G36150 (Bifunctional inhibitor/lipid-transfer protein/seed storage 2S albumin superfamily protein)
- AT5G09370 (Bifunctional inhibitor/lipid-transfer protein/seed storage 2S albumin superfamily protein)
- AT3G22620 (Bifunctional inhibitor/lipid-transfer protein/seed storage 2S albumin superfamily protein)
- AT4G12360 (Bifunctional inhibitor/lipid-transfer protein/seed storage 2S albumin superfamily protein)
- AT3G22600 (Bifunctional inhibitor/lipid-transfer protein/seed storage 2S albumin superfamily protein)
- XYP1 (Bifunctional inhibitor/lipid-transfer protein/seed storage 2S albumin superfamily protein)
- AT1G73890 (Bifunctional inhibitor/lipid-transfer protein/seed storage 2S albumin superfamily protein)
- AT1G18280 (Bifunctional inhibitor/lipid-transfer protein/seed storage 2S albumin superfamily protein)
- LTPG1 (glycosylphosphatidylinositol-anchored lipid protein transfer 1)
- AT3G22580 (Bifunctional inhibitor/lipid-transfer protein/seed storage 2S albumin superfamily protein)
- XYP2 (Bifunctional inhibitor/lipid-transfer protein/seed storage 2S albumin superfamily protein)
- AT1G73560 (Bifunctional inhibitor/lipid-transfer protein/seed storage 2S albumin superfamily protein)
- AT2G44290 (Bifunctional inhibitor/lipid-transfer protein/seed storage 2S albumin superfamily protein)
- LTPG2 (Bifunctional inhibitor/lipid-transfer protein/seed storage 2S albumin superfamily protein)
- AT4G08670 (Bifunctional inhibitor/lipid-transfer protein/seed storage 2S albumin superfamily protein)
- AT2G44300 (Bifunctional inhibitor/lipid-transfer protein/seed storage 2S albumin superfamily protein)
- AT2G27130 (Bifunctional inhibitor/lipid-transfer protein/seed storage 2S albumin superfamily protein)
- AT4G22640 (Bifunctional inhibitor/lipid-transfer protein/seed storage 2S albumin superfamily protein)
- AT1G62790 (Bifunctional inhibitor/lipid-transfer protein/seed storage 2S albumin superfamily protein)
- AT4G14815 (Bifunctional inhibitor/lipid-transfer protein/seed storage 2S albumin superfamily protein)
- AT3G22570 (Bifunctional inhibitor/lipid-transfer protein/seed storage 2S albumin superfamily protein)
- AT1G55260 (Bifunctional inhibitor/lipid-transfer protein/seed storage 2S albumin superfamily protein)
- EDA4 (Bifunctional inhibitor/lipid-transfer protein/seed storage 2S albumin superfamily protein)
- AT4G22630 (Bifunctional inhibitor/lipid-transfer protein/seed storage 2S albumin superfamily protein)
- AT2G37870 (Bifunctional inhibitor/lipid-transfer protein/seed storage 2S albumin superfamily protein)
- AT5G13900 (Bifunctional inhibitor/lipid-transfer protein/seed storage 2S albumin superfamily protein)
- AT2G48130 (Bifunctional inhibitor/lipid-transfer protein/seed storage 2S albumin superfamily protein)

Collection: other
